A KEGG ortholog group

## Diseases
* Primary microcephaly (H00269)

## Functional classification
* KEGG Orthology (KO) > Brite Hierarchies > Protein families: genetic information processing > Chromosome and associated proteins
* Chromosome and associated proteins > Eukaryotic type > Centrosome formation proteins > Centrosome duplication proteins > Centriole replication proteins

Name of this ortholog: SCL-interrupting locus protein
KEGG ortholog K16724
Symbol: STIL

## Genes in model organisms
* Homo sapiens (human): STIL
* Mus musculus (house mouse): Stil
* Rattus norvegicus (rat): Stil
* Danio rerio (zebrafish): stil

## References
* Vulprecht J et al. STIL is required for centriole duplication in human cells. J Cell Sci 125:1353-62 (2012) doi:10.1242/jcs.104109
* Campaner S et al. Sil phosphorylation in a Pin1 binding domain affects the duration of the spindle checkpoint. Mol Cell Biol 25:6660-72 (2005) doi:10.1128/MCB.25.15.6660-6672.2005
